# Mitogen-activated protein kinase 11 (MAPK11, UniProt Q15759)

Organism: Homo sapiens
Cofactors: Magnesium
EC: 2.7.11.24

## Reactions catalysed
Cyclic AMP-dependent transcription factor ATF-2 => Cyclic AMP-dependent transcription factor ATF-2 + Phosphate

## Reactions it takes part in
Mitogen-activated protein kinase 11 => Mitogen-activated protein kinase 11 + Phosphate; catalysed by Dual specificity mitogen-activated protein kinase kinase 6

## Regulation
Calcium activates (+) Mitogen-activated protein kinase 11
Mitogen-activated protein kinase 11 activates (+) Cyclic AMP-responsive element-binding protein 1

## Function
Kinase involved in a signal transduction pathway that is activated by changes in the osmolarity of the extracellular environment, by cytokines, or by environmental stress. Phosphorylates preferentially transcription factor ATF2